Pathway figure: Phosphatase and tensin homolog (PTEN) signaling pathway and its interactions
Paper: PTEN, a Barrier for Proliferation and Metastasis of Gastric Cancer Cells: From Molecular Pathways to Targeting and Regulation. Milad Ashrafizadeh, et al. Biomedicines. 2020 Aug;8(8):264. PMC7460532, Figure 1
Automatic matches of the figure's words to Homo sapiens gene names (unchecked): C2, TP53, PTEN, MTOR
